# ASCORBATE_GLUTATHIONE_CYCLE

Organism: Arabidopsis thaliana
Source: PlantGSEA

ascorbate glutathione cycle

Genes (36):
- SKS6 (SKU5-similar 6)
- ACA5 (alpha carbonic anhydrase 5)
- sks11 (SKU5 similar 11)
- APX3 (ascorbate peroxidase 3)
- ACA2
- AT4G39830 (Cupredoxin superfamily protein)
- DHAR3 (dehydroascorbate reductase 1)
- AT5G21105 (Plant L-ascorbate oxidase)
- sks9 (SKU5 similar 9)
- sks14 (SKU5 similar 14)
- sks13 (SKU5 similar 13)
- sks12 (SKU5 similar 12)
- ACA4
- sks17 (SKU5 similar 17)
- sks10 (SKU5 similar 10)
- ATMDAR2 (Pyridine nucleotide-disulfide oxidoreductase family protein)
- sks4 (SKU5 similar 4)
- AT5G21100 (Plant L-ascorbate oxidase)
- GR1
- ACA7
- sks7 (SKU5 similar 7)
- DHAR1 (dehydroascorbate reductase)
- sks5 (SKU5 similar 5)
- APX1 (ascorbate peroxidase 1)
- MDAR1 (monodehydroascorbate reductase 1)
- DHAR2 (dehydroascorbate reductase 2)
- ACA6 (alpha carbonic anhydrase 6)
- sks18 (SKU5 similar 18)
- MDAR4 (monodehydroascorbate reductase 4)
- MDHAR (monodehydroascorbate reductase)
- sks16 (SKU5 similar 16)
- ACA3 (alpha carbonic anhydrase 3)
- APX2 (ascorbate peroxidase 2)
- GR (glutathione reductase)
- sks8 (SKU5 similar 8)
- AT1G19550 (Glutathione S-transferase family protein)

Collection: other
